Cyclopentanol
KEGG compound C02020
Also called: Cyclopentyl alcohol

## Properties
Formula: C5H10O
Exact mass: 86.0732
Mol weight: 86.13

## Reactions
Cyclopentanol + NAD+ <=> Cyclopentanone + NADH + H+ (R02553, EC 1.1.1.163)

## Cross-references
CAS: 96-41-3
PubChem: 5115
ChEBI: 16133
PDB-CCD: YEG[PDBj]
NIKKAJI: J43.298I
